A tailoring enzyme of natural product biosynthesis.

Organism: Aspergillus chevalieri (Eurotium chevalieri)
Cofactors: SAM

Reaction 1: methylation. 6-O-methylation of the anthraquinone emodin to form physcion
  Cc1cc(O)c2c(c1)C(=O)c1cc(O)cc(O)c1C2=O => COc1cc(O)c2c(c1)C(=O)c1cc(C)cc(O)c1C2=O (Regiospecific O-methylation of the anthraquinone emodin at its C6 hydroxyl group to form physcion) [intermediate]
  reaction SMARTS: [#6]-[#6]1:[#6]:[#6]2-[#6](-[#6]3:[#6](-[#6](=[#8])-[#6]:2:[#6](-[#8]):[#6]:1):[#6](-[#8]):[#6]:[#6](-[#8]):[#6]:3)=[#8]>>[#6]-[#6]1:[#6]:[#6]2-[#6](-[#6]3:[#6](-[#6](=[#8])-[#6]:2:[#6](-[#8]):[#6]:1):[#6](-[#8]):[#6]:[#6](-[#8]-[#6]):[#6]:3)=[#8]
  Rhea 76767
  evidence: Heterologous expression; doi:10.1007/s00253-023-12373-y

References: doi:10.1007/s00253-023-12373-y

The enzyme is AcOMT, O-methyltransferase (MITE MITE0000560; uniprot A0A7R7ZLE4, genpept BCR85519.1).